desmethylxanthohumol 6'-O-methyltransferase
Rhea reaction RHEA:51700

Enzyme classification: EC 2.1.1.338, desmethylxanthohumol 6'-O-methyltransferase
Equation: xanthogalenol + S-adenosyl-L-methionine = 4'-O-methylxanthohumol + S-adenosyl-L-homocysteine + H(+)
Left side:
- xanthogalenol [xanthogalenol(1−)]: CHEBI:134308; formula C21H21O5, charge -1; SMILES COc1cc(O)c(C(=O)/C=C/c2ccc(O)cc2)c([O-])c1CC=C(C)C
- S-adenosyl-L-methionine [S-adenosyl-L-methionine zwitterion]: CHEBI:59789; formula C15H23N6O5S, charge 1; SMILES C[S+](CC[C@H]([NH3+])C(=O)[O-])C[C@H]1O[C@@H](n2cnc3c(N)ncnc32)[C@H](O)[C@@H]1O
Right side:
- 4'-O-methylxanthohumol [4'-O-methylxanthohumol(1−)]: CHEBI:134309; formula C22H23O5, charge -1; SMILES COc1cc(OC)c(C(=O)/C=C/c2ccc(O)cc2)c([O-])c1CC=C(C)C
- S-adenosyl-L-homocysteine [S-adenosyl-L-homocysteine zwitterion]: CHEBI:57856; formula C14H20N6O5S, charge 0; SMILES Nc1ncnc2c1ncn2[C@@H]1O[C@H](CSCC[C@H]([NH3+])C(=O)[O-])[C@@H](O)[C@H]1O
- H(+) [hydron]: CHEBI:15378; formula H, charge 1; SMILES [H+]
Reaction SMILES (left to right): COC1=C(CC=C(C)C)C([O-])=C(C(=O)/C=C/C2=CC=C(O)C=C2)C(O)=C1.C[S+](CC[C@H]([NH3+])C(=O)[O-])C[C@H]1O[C@@H](N2C=NC3=C2N=CN=C3N)[C@H](O)[C@@H]1O>>COC1=CC(OC)=C(CC=C(C)C)C([O-])=C1C(=O)/C=C/C1=CC=C(O)C=C1.NC1=NC=NC2=C1N=CN2[C@@H]1O[C@H](CSCC[C@H]([NH3+])C(=O)[O-])[C@@H](O)[C@H]1O.[H+]
Status: approved, chemically balanced.

Enzymes curated in Swiss-Prot (1 proteins, 1 organisms):
- Humulus lupulus (European hop): OMT1, Desmethylxanthohumol 6'-O-methyltransferase (B0ZB55; physiological direction left-to-right; experimental; PMID:18223037)

Literature: PMID:18223037
